Thermodynamics of the reactions of 3(or 17)_-hydroxysteroid dehydrogenase (EC 1.1.1.51), NIST TECRDB

4-androstene-17-ol-3-one(aq) + NAD(aq) = 4-androstene-3,17-dione(aq) + NADH(aq)
  Talalay P.; Marcus P.I.; J. Biol. Chem.; 218 675 (1956). Method: spectrophotometry. Buffer: orthophosphate (0.033 mol dm-3) and pyrophosphate (0.033 mol dm-3).
  - K' 0.026, T 298.15 K, pH 6, rating B
  - K' 2.6, T 298.15 K, pH 8, rating B
  - K' 26, T 298.15 K, pH 9, rating B
  - K' 0.26, T 298.15 K, pH 7, rating B
4-androstene-17-ol-3-one(aq) + NAD(aq) = 4-androstene-3,17-dione(aq) + NADH(aq)
  Talalay P.; Levy H.R.; in "Steric Course of Microbiological Reactions"; G.E.W. Wolstenholme and C.M O'Connor eds.; Little Brown and Co. Boston (1959) pp. 53-75. Method: spectrophotometry. Buffer: phosphate (0.01 - 0.07 mol dm-3).
  - K' 3.78, T 298.15 K, pH 8, rating B
  - K' 378, T 298.15 K, pH 9, rating B
  - K' 0.378, T 298.15 K, pH 7, rating B
4-androstene-17-ol-3-one(aq) + NAD(aq) = 4-androstene-3,17-dione(aq) + NADH(aq)
  Talalay P.; Rec. Chem. Prog. (Kresge-Hooker Sci. Lib.); 18 31 (1957). Method: spectrophotometry.
  - K' 0.37, T 298.15 K, pH 7, rating C
4-androstene-17-ol-3-one(aq) + NAD(aq) = 4-androstene-3,17-dione(aq) + NADH(aq)
  Talalay P.; Dobson M.M.; J. Biol. Chem.; 205 823 (1953). Method: spectrophotometry. Buffer: orthophosphate (0.03 mol dm-3) and pyrophosphate (0.03 mol dm-3).
  - K' 0.032, T 298.65 K, pH 6.1, rating B
  - K' 1.4, T 298.65 K, pH 7.6, rating B
  - K' 89, T 298.65 K, pH 9.2, rating B
  - K' 4, T 298.65 K, pH 8.1, rating B